# First-generation tyrosine kinase inhibitor to ALK fusion
KEGG network element N10003, Homo sapiens
Type: Drug target

Definition
Crizotinib -| (EML4-ALK,CD74/SLC34A2-ROS1)

Steps
1. Crizotinib (Crizotinib (JAN/USAN/INN)) inhibits (EML4-ALK,CD74/SLC34A2-ROS1) (ALK*, ROS1*).

Variants
* 238v1  EML4-ALK fusion
* 6098v1  ROS1 fusion

Perturbants
* D09731  Crizotinib

Genes
* ALK; ALK receptor tyrosine kinase (GeneID 238)
* ROS1; ROS proto-oncogene 1, receptor tyrosine kinase (GeneID 6098)

References
* Mano H. The EML4-ALK oncogene: targeting an essential growth driver in human cancer. Proc Jpn Acad Ser B Phys Biol Sci 91:193-201 (2015) doi:10.2183/pjab.91.193
* Rothschild SI and Gautschi O. Crizotinib in the treatment of non--small-cell lung cancer. Clin Lung Cancer 14:473-80 (2013) doi:10.1016/j.cllc.2013.04.006
